Role and regulation of CTHRC1 in canonical and noncanonical Wnt signaling
The Role of Collagen Triple Helix Repeat-Containing 1 Protein (CTHRC1) in Rheumatoid Arthritis. Askhat Myngbay, et al. Int J Mol Sci. 2021 Mar;22(5):2426. PMC7957534, F3

Role and regulation of CTHRC1 in canonical and noncanonical Wnt signaling. Expression of the N-glycosidase DPAGT1 is induced in response to activation of canonical Wnt/β-catenin signaling. DPAGT1 mediates the N-glycosylation of Wnt ligands and of CTHRC1, thereby enhancing protein stability and secretion of CTHRC1. CTHRC1, in turn, attenuates signaling by the canonical Wnt/β-catenin pathway and induces cytoskeletal reorganization and cell movement via activation of noncanonical Wnt/PCP signaling. Secreted CTHRC1 activates the Wnt/PCP pathway by acting as a co-receptor and promoting the formation of the WNT5A/FZD/ROR2 complex. Created with BioRender.com.

Automatic matches of the figure's words to Homo sapiens gene names (unchecked): ROR2, CTHRC1, DAAM1, RHOA, RAC1, APC, CTNNB1, DPAGT1
